hydroxyphenylpyruvate reductase
Rhea reaction RHEA:57408

Enzyme classification: EC 1.1.1.237, hydroxyphenylpyruvate reductase
Equation: (2R)-3-(3,4-dihydroxyphenyl)lactate + NAD(+) = 3-(3,4-dihydroxyphenyl)pyruvate + NADH + H(+)
Left side:
- (2R)-3-(3,4-dihydroxyphenyl)lactate: CHEBI:71492; formula C9H9O5, charge -1; SMILES O=C([O-])[C@H](O)Cc1ccc(O)c(O)c1
- NAD(+) [NAD(1−)]: CHEBI:57540; formula C21H26N7O14P2, charge -1; SMILES NC(=O)c1ccc[n+]([C@@H]2O[C@H](COP(=O)([O-])OP(=O)([O-])OC[C@H]3O[C@@H](n4cnc5c(N)ncnc54)[C@H](O)[C@@H]3O)[C@@H](O)[C@H]2O)c1
Right side:
- 3-(3,4-dihydroxyphenyl)pyruvate [3,4-dihydroxyphenylpyruvate]: CHEBI:29055; formula C9H7O5, charge -1; SMILES O=C([O-])C(=O)Cc1ccc(O)c(O)c1
- NADH [NADH(2−)]: CHEBI:57945; formula C21H27N7O14P2, charge -2; SMILES NC(=O)C1=CN([C@@H]2O[C@H](COP(=O)([O-])OP(=O)([O-])OC[C@H]3O[C@@H](n4cnc5c(N)ncnc54)[C@H](O)[C@@H]3O)[C@@H](O)[C@H]2O)C=CC1
- H(+) [hydron]: CHEBI:15378; formula H, charge 1; SMILES [H+]
Reaction SMILES (left to right): O=C([O-])[C@H](O)CC1=CC=C(O)C(O)=C1.NC(=O)C1=CC=C[N+]([C@@H]2O[C@H](COP(=O)([O-])OP(=O)([O-])OC[C@H]3O[C@@H](N4C=NC5=C4N=CN=C5N)[C@H](O)[C@@H]3O)[C@@H](O)[C@H]2O)=C1>>O=C([O-])C(=O)CC1=CC(O)=C(O)C=C1.NC(=O)C1=CN([C@@H]2O[C@H](COP(=O)([O-])OP(=O)([O-])OC[C@H]3O[C@@H](N4C=NC5=C4N=CN=C5N)[C@H](O)[C@@H]3O)[C@@H](O)[C@H]2O)C=CC1.[H+]
Status: approved, chemically balanced.
Gene Ontology function: GO:0140175 (2R)-2-hydroxyacid dehydrogenase (NAD+) activity
Cross-references: EcoCyc RXN-7632; MetaCyc RXN-7632; KEGG R03373
Specific form of: a (2R)-2-hydroxycarboxylate + NAD(+) = a 2-oxocarboxylate + NADH + H(+) (RHEA:35643)

Enzymes curated in Swiss-Prot (3 proteins, 3 organisms):
- Coleus scutellarioides (Coleus) (Plectranthus scutellarioides): HPPR, Hydroxyphenylpyruvate reductase (Q65CJ7; experimental; PMID:15284489)
- Escherichia coli (strain K12): hcxB, Hydroxycarboxylate dehydrogenase B (P30178; experimental; PMID:27941785)
- Escherichia coli O157:H7: hcxB, Hydroxycarboxylate dehydrogenase B (P58409; by similarity)

Literature: PMID:15284489, PMID:20445235, PMID:27941785, PMID:25918800
